# MCHR1
Type: protein
Organism: Homo sapiens
Identifier: Q99705
Protein name: Melanin-concentrating hormone receptor 1

Curated causal relations that act on it:
PMCH (Pro-MCH) up-regulates MCHR1 by binding.
  Evidence (PMID 10421367; Homo sapiens, HEK-293 cell): Here we show that the 353-amino-acid human orphan g-protein-coupled receptor slc-1 expressed in hek293 cells binds mch with sub-nanomolar affinity, and is stimulated by mch to mobilize intracellular ca2+ and reduce forskolin-elevated cyclic amp levels.

Melanin-concentrating hormone (small molecule) up-regulates the activity of MCHR1 by chemical activation.
  Evidence (PMID 31160049; Homo sapiens, HEK-293A cell; Ligand-GPCR dataset): Here we systematically quantified ligand-induced interactions between 148 GPCRs and all 11 unique G alpha subunit C-termini. For each receptor, we probed chimeric G alpha subunit activation via a transforming growth factor-alpha (TGF alpha) shedding response in HEK293 cells lacking endogenous Gq/11- and G12/13- signaling.   We defined positive coupling if any member of the subfamily scored LogRAi ≥ -1 and negative coupling if all of the members scored LogRAi < -1 (Figure 3A-B). ROC analysis gives AUC = 0.78 (Figure S4A) when considering high-confidence known coupling data and suggested a threshold of LogRAi ≥ -1.0 for defining true couplings.   The score associated to this interaction has a LogRAi ≥ -1.0.